Chlorophyll cycle and degradation pathway in land plants
HCAR Is a Limitation Factor for Chlorophyll Cycle and Chlorophyll b Degradation in Chlorophyll-b-Overproducing Plants. Xuan Zhao, et al. Biomolecules. 2020 Dec;10(12):1639. PMC7762049, F1

Chlorophyll cycle and degradation pathway in land plants. Thick arrows represent the major Chl metabolic pathways. Thin arrows represent the possible minor Chl metabolic pathways. Dotted arrows and the names of the enzymes beside them are in red, which indicate that the labelled enzymes have no activity to catalyze the corresponding steps in vitro. Phetin: pheophytin.

Automatic matches of the figure's words to Homo sapiens gene names (unchecked): ENO1, CHRDL1, CBR1, CHIA
